2,3-cis-flavanols biosynthesis

Organisms with evidence: Camellia sinensis, Lotus corniculatus, Arabidopsis thaliana, Medicago truncatula
Source: MetaCyc

Identifier: PWY-6035
Synonyms: 2,3-cis-flavanols biosynthesis,2,3-cis-flavan-3-ols biosynthesis
Pathway class: Flavonol Biosynthesis; Metabolic Clusters
Linked pathways: pelargonidin -> anthocyanin biosynthesis; cyanidin -> anthocyanin biosynthesis
Expected taxonomic range: Viridiplantae

Reactions in order:
1. (-)-epicatechin + 2 NADP+ => cyanidin + 2 NADPH + 3 H+ (EC 1.3.1.77; RXN-9725)
   enzyme: cyanidin reductase [Camellia sinensis], encoded by ANR1 (H9LBK6), ANR2 (H9LAI7)
   enzyme: cyanidin:NADP+ 4-oxidoreductase, gene not recorded (protein anthocyanidin reductase)
   enzyme: cyanidin reductase, gene not recorded (protein anthocyanidin reductase)
   enzyme: anthocyanidin reductase, gene not recorded
   enzyme: anthocyanidin reductase [Lotus corniculatus], encoded by LcANR1 ( LcANR1)
   enzyme: anthocyanidin reductase [Arabidopsis thaliana], encoded by AtBAN (AtBAN)
   enzyme: anthocyanidin reductase [Medicago truncatula], encoded by MtBAN (MtBAN)
2. (-)-epiafzelechin + 2 NADP+ => 3 H+ + pelargonidin + 2 NADPH (EC 1.3.1.77; RXN-9724)
   enzyme: pelargonidin reductase [Camellia sinensis], encoded by ANR2 (H9LAI7), ANR1 (H9LBK6)
   enzyme: pelargonidin reductase, gene not recorded (protein anthocyanidin reductase)
   enzyme: pelargonidin reductase [Medicago truncatula], encoded by MtBAN (MtBAN)
   enzyme: pelargonidin reductase [Arabidopsis thaliana], encoded by AtBAN (AtBAN)
3. (-)-epigallocatechin + 2 NADP+ => delphinidin + 2 NADPH + 3 H+ (EC 1.3.1.77; RXN-9723)
   enzyme: delphinidin reductase, gene not recorded (protein anthocyanidin reductase)
   enzyme: delphinidin reductase [Camellia sinensis], encoded by ANR1 (H9LBK6), ANR2 (H9LAI7)
   enzyme: delphinidin reductase [Arabidopsis thaliana], encoded by AtBAN (AtBAN)
   enzyme: delphinidin reductase [Medicago truncatula], encoded by MtBAN (MtBAN)

Genes (5): ANR1, ANR2, LcANR1, AtBAN, MtBAN
